alpha-ketoglutaryl-diaminobutyryl-citryl-ethanolamine (cpd23479) in ModelSEED biochemistry

formula C17H23N3O12, charge -2, mass 463.0; SMILES [NH3+]CCOC(=O)CC(O)(CC(=O)NCCC(C(=O)[O-])N1C(=O)CCC1(O)C(=O)[O-])C(=O)[O-]; InChIKey XDMDJXGKRPSSPK-UHFFFAOYSA-L

MetaCyc CPD-12579

Formed in:
- ATP + 2-Oxoglutarate + diaminobutyryl-citryl-ethanolamine <=> PPi + AMP + H+ + alpha-ketoglutaryl-diaminobutyryl-citryl-ethanolamine (rxn21989)
Consumed in:
- ATP + 2-Oxoglutarate + alpha-ketoglutaryl-diaminobutyryl-citryl-ethanolamine <=> PPi + AMP + H+ + achromobactin (rxn21991)